MNXR190684: Ap4A synthetase

Reaction: P(1),P(4)-bis(5'-adenosyl) tetraphosphate + diphosphate = H(+) + 2 ATP
Mass and charge balanced.
Compounds:
- P(1),P(4)-bis(5'-adenosyl) tetraphosphate (MNXM1103833; chebi:58141), C20H24N10O19P4, charge -4, SMILES NC1=NC=NC2=C1N=CN2[C@@H]1O[C@H](COP(=O)([O-])OP(=O)([O-])OP(=O)([O-])OP(=O)([O-])OC[C@H]2O[C@@H](N3C=NC4=C3N=CN=C4N)[C@H](O)[C@@H]2O)[C@@H](O)[C@H]1O
- diphosphate (MNXM11; chebi:33019), HO7P2, charge -3, SMILES [H]OP(=O)([O-])OP(=O)([O-])[O-]
- H(+) (MNXM1; mnx:PROTON), H, charge 1, SMILES [H+]
- ATP (MNXM3; chebi:30616), C10H12N5O13P3, charge -4, SMILES NC1=NC=NC2=C1N=CN2[C@@H]1O[C@H](COP(=O)([O-])OP(=O)([O-])OP(=O)([O-])[O-])[C@@H](O)[C@H]1O
EC numbers: 2.7.7; 2.7.7.-

The same reaction in each source database:
- BiGG AP4AS (Ap4A synthetase): P1,P4-Bis(5'-adenosyl) tetraphosphate + Diphosphate = 2 ATP C10H12N5O13P3 + H+
- MetaCyc RXN0-5208: H+ + 2 ATP => P1,P4-bis(5'-adenosyl) tetraphosphate + diphosphate
- Rhea 34935: 2 ATP + H(+) = P(1),P(4)-bis(5'-adenosyl) tetraphosphate + diphosphate
- ModelSEED rxn26140 (RXN0-5208.c): 2 ATP = PPi + H+ + AppppA
- ModelSEED rxn26141 (RXN0-5208.e): 2 ATP = PPi + H+ + AppppA
